Pathway figure: Polyamine transport and synthesis pathways
Paper: SP_0916 Is an Arginine Decarboxylase That Catalyzes the Synthesis of Agmatine, Which Is Critical for Capsule Biosynthesis in Streptococcus pneumoniae. Moses B. Ayoola, et al. Front Microbiol. 2020;11:578533. PMC7531197, F4

Caption: Polyamine transport and synthesis pathways. Cadaverine is synthesized by decarboxylation of lysine by putative lysine decarboxylase (LDC), while CadB serves as an antiporter for cadaverine and lysine exchange. Arginine decarboxylation by arginine decarboxylase (ADC) generates agmatine, a precursor for putrescine. Enzymatic activities of agmatine deiminase (AguA) and carbon-nitrogen hydrolase family protein (AguB) convert agmatine to putrescine in two steps or agmatine directly to putrescine by agmatinase (SpeB). The conversion of ornithine directly to putrescine by ornithine decarboxylase (ODC) is considered to be the main evolutionary pathway of polyamine biosynthesis in most organisms, but this gene is not currently annotated in pneumococcal genomes (shown in red). Ornithine/arginine antiporter (ArcD) regulates intracellular concentrations of arginine and ornithine. Putrescine can be converted to spermidine and spermine in sequential steps using decarboxylated S-adenosylmethionine [dcSAM, catalyzed by adenosylmethionine decarboxylase (AdoMetDC)] from methionine as a methyl donor by the enzymatic activity of spermidine synthase (SpeE). Alternatively, putrescine can be converted to carboxyspermidine and spermidine by carboxyspermidine dehydrogenase (CASDH) and carboxyspermidine decarboxylase (NspC), respectively. Pneumococcal genomes encode a single polyamine transporter (PotABCD) that is predicted to import spermidine and putrescine. Polyamine catabolism includes acetylation and thereby sequestration by a polyamine acetyltransferase (AT). Polyamine oxidase (APAO) that catalyzes the reverse reactions, i.e., generates free polyamines from acetylated forms (and other enzymes shown in red), are not annotated in the genome, at present.
